Reaction: Retinoate + UDP-glucuronate <=> all-trans-Retinoyl-beta-glucuronide + UDP
KEGG reaction R02902

Equation:
Retinoate + UDP-glucuronate <=> all-trans-Retinoyl-beta-glucuronide + UDP

Compounds:
- UDP (C00015, C9H14N2O12P2)
- UDP-glucuronate (C00167, C15H22N2O18P2)
- Retinoate (C00777, C20H28O2)
- all-trans-Retinoyl-beta-glucuronide (C11061, C26H36O8)

Substrate-product pairs:
- UDP / UDP-glucuronate (RC00005)
- Retinoate / all-trans-Retinoyl-beta-glucuronide (RC00523)

Pathways:
- Retinol metabolism (map00830)

Enzymes:
- glucuronosyltransferase (EC 2.4.1.17)

Orthologs:
- glucuronosyltransferase (UGT, K00699): human UGT2B11, UGT2A1, UGT2B28, UGT1A10, UGT1A8, UGT1A7, UGT1A6, UGT1A5, UGT1A9, UGT1A4, UGT1A1, UGT1A3, UGT2A2, UGT2B4, UGT2B7, UGT2B10, UGT2B15, UGT2B17, UGT2A3

Comment:
- Ref:1. Biochim Biophys Acta 1996; 1289(2): 284-290
- UGT2B7
